A drug group

The drug group described above: Nefopam
KEGG drug group DG00830

[Members]
  D08258  Nefopam (INN)
  D05133  Nefopam hydrochloride (USAN)

[Comment]
  ATC code: N02BG06
